Midgut-derived NPF regulates AKH and DILPs level in response to dietary sugar
The sugar-responsive enteroendocrine neuropeptide F regulates lipid metabolism through glucagon-like and insulin-like hormones in Drosophila melanogaster. Yuto Yoshinari, et al. Nat Commun. 2021;12:4818. PMC8355161, F9

a A working model illustrating dual pathway coordination of FOXO and FOXO-target genes. (i) The loss of NPF/NPFR signalling in the CC—enhanced AKH/AKHR signalling induces FOXO nuclear localisation and carbohydrate/lipid metabolism—and (ii) the loss of NPF/NPFR signalling in the IPCs—attenuation of insulin signalling induces FOXO nuclear localisation and enhances carbohydrate/lipid metabolism. The balance of AKH/AKHR and insulin signalling is coordinated by gut-derived NPF that responds dietary sugars. b (left) In D. melanogaster, enteroendocrine cells respond to the dietary sugars by secreting a neuropeptide, NPF, which signals via its neuronal receptor NPFR. NPF/NPFR signalling regulates energy consumption through dual neuronal relay which are restriction of glucagon-like, AKH production, and enhancement of insulin-like peptides (DILPs). Subsequent modulation of AKHR and insulin signalling within the fat body/adipose tissue maintains lipid/carbohydrate catabolism; thus, impaired NPF/NPFR signalling leads to depletion of energy stores. (right) The EEC-IPC and the EEC-CC axes in D. melanogaster are similar to the gut EECs-pancreas axis in mammals. Mammalian enteroendocrine hormone, GLP-1 also controls insulin and glucagon levels in response to dietary nutrients.

Automatic matches of the figure's words to Drosophila melanogaster gene names (unchecked): AkhR, NPF, NPFR, Akh, tru, InR, sut1
